Organism: Pseudomonas aeruginosa PAO1
Source: PAMDB

## Reactions of these enzymes among the pathway's metabolites
1. Acetoacetyl-CoA + Coenzyme A => Acetyl-CoA + Succinyl-CoA; enzyme: 3-ketoacyl-CoA thiolase (fadA)

## Proteins
3-ketoacyl-CoA thiolase (fadA, PA3013); Acetyl-CoA acetyltransferase (atoB, PA2001); Beta-ketoadipyl-CoA thiolase (paaJ, PA0228); Fatty acid oxidation complex subunit alpha (fadB, PA3014)

## Metabolites
3-Hydroxybutyryl-CoA; 3-Oxo-5,6-dehydrosuberyl-CoA; 3-Oxoadipyl-CoA; 4-Hydroxybenzoic acid; Acetaldehyde; Acetoacetyl-CoA; Acetyl-CoA; Coenzyme A; Crotonoyl-CoA; Glutaryl-CoA; Hydrogen ion; Hydroquinone; NAD; NADH; NADP; NADPH; Oxalacetic acid; Pyruvic acid; Succinyl-CoA; Water

Pathway: Benzoate degradation via hydroxylation (pae00362)